Organism: Homo sapiens
Source: iPTMnet

Substrates (phosphorylation sites) (6):
- FADD (Fas associated via death domain): S194 (SIGNOR); PMID 15001534
- MAP2K1 (mitogen-activated protein kinase kinase 1): S218 (neXtProt); S222 (neXtProt); PMID 8034665
- MAP2K4 (mitogen-activated protein kinase kinase 4): T261 (SIGNOR); PMID 9712898
- MAP2K7 (mitogen-activated protein kinase kinase 7): S271 (neXtProt); T275 (neXtProt); S271 (SIGNOR); T275 (SIGNOR); PMID 10713157, 17110930, 22903704, 9312068
- MAP2K6 (mitogen-activated protein kinase kinase 6): T211 (SIGNOR); PMID 9712898
- STAT3 (signal transducer and activator of transcription 3): S727 (SIGNOR); PMID 17563747

Enzyme: MAP3K1 (mitogen-activated protein kinase kinase kinase 1)
